dync2i2 (ZFIN:ZDB-GENE-070928-9)
GO-CAM causal activity model. Organism: Danio rerio.

Annotated activities:
- dync2i2 acts causally upstream of or within intraciliary transport [mutant phenotype: PMID 19474410]